cupric chloride
Danio rerio, Comparative Toxicogenomics Database, MeSH C029892

Cupric chloride results in increased expression of mRNA:
- acat2, actl6a, anos1b, hbba1, cry3b, ctsba, ctsc, exosc4, fdps, flot1a, gnrh3, ing3, lgals2a, lgals9l1, lgmn, mcm2, mibp, npffl, nt5c2l1, rhov, scd, sfrp5, synprb, tk2, uba2 (PMID 19174923)
- dre-mir-30c, dre-mir-724, mir126a, mir146a, mir150, mir16a, mir16c, mir187, mir203a, mir203b, mir25, mir27b, dre-mir-31, mir458, dre-let-7e, mirlet7f, dre-let-7h, dre-let-7i (PMID 23745839)
- mt-co2, gstm.1, sod1, vtg1 (PMID 21641295)
- atox1, atp7a (PMID 24658744)
- mt2 (PMID 15245916)

Cupric chloride results in decreased expression of mRNA:
- abhd2b, atp1a1a.2, atp1a1a.3, calb2a, cdkn3, cel.1, cel.2, cldnd, dop1b, dusp1, hnrnpk, inab, klf2a, mpv17, ompb, or30bx1, or42c4, or42e2, prpf8, prr15la, prss1, pvalb5, pvalb8, rnf41l, s100z, socs1a, socs3a, sptan1, sult2st1, sult2st2, TLN2, top2a, ZP2, zp2.2, zp2.3, zp3, zp3.1 (PMID 19174923)
- dre-mir-138, mir140, dre-mir-183, mir193b, mir214a (PMID 23745839)

Cupric chloride results in increased expression of protein:
- abcb8, aldocb, atp1b2b, fh, glo1, hsc70, hspa5, ikzf1, kctd12.2, prdx1, raf1a, stat3, stip1, tfa, txnrd3, urod, vdac1 (PMID 21641295)

Cupric chloride results in decreased expression of protein:
- aldoaa, ctsd, eno1a, gpr173, idh2, kifc1, psmb9a, rab14, rack1, ssb, tktb, vcp (PMID 21641295)

Cupric chloride affects the localization of protein:
- atox1, slc31a1 (PMID 24658744)

Cupric chloride affects the expression of mRNA:
- atp7b, slc31a1 (PMID 24658744)

Interactions in context:
- ATOX1 protein results in decreased susceptibility to [cupric chloride results in increased abundance of Copper] (PMID 32278528)
- ATP7B protein mutant form results in decreased susceptibility to cupric chloride (PMID 24658744)
- ATP7B protein results in decreased susceptibility to [cupric chloride results in increased abundance of Copper] (PMID 32278528)
- ATP7B protein results in increased uptake of [cupric chloride results in increased abundance of Copper] (PMID 32278528)
- SLC31A1 protein results in increased susceptibility to [cupric chloride results in increased abundance of Copper] (PMID 32278528)
- SLC31A1 protein results in increased uptake of [cupric chloride results in increased abundance of Copper] (PMID 32278528)
- cupric chloride inhibits the reaction [neocuproine results in decreased expression of SOD1 mRNA] (PMID 21167140)
- cupric chloride inhibits the reaction [neocuproine results in decreased expression of SP1 mRNA] (PMID 21167140)
